4 hydroxyphenylacetate catabolism in Shigella boydii CDC 3083-94
Subsystem of iSbBS512_1146, a genome-scale metabolic model of Shigella boydii CDC 3083-94. It holds 8 reactions and 7 genes.

- 4-Hydroxyphenylacetate + H+ + NADH + O2 -> 3-4-Dihydroxyphenylacetate + H2O + NAD+ in the cytosol. 4 hydroxyphenylacetate 3 monooxygenase nadh (EC 1.14.14.9), encoded by hpaC or hpaB.
- 3-4-Dihydroxyphenylacetate + O2 -> 2-Hydroxy-5-carboxymethylmuconate-Semialdehyde + H+ in the cytosol. 3 4 dihydroxyphenylacetate 2 3 dioxygenase (EC 1.13.11.15), encoded by hpaD.
- 2-Hydroxy-5-carboxymethylmuconate-Semialdehyde + H2O + NAD+ -> 5-Carboxymethyl-2-hydroxymuconate + 2 H+ + NADH in the cytosol. 4 carboxy 2 hydroxymuconate 6 semialdehyde dehydrogenase (EC 1.1.1.312, 1.2.1.60), encoded by hpaE.
- 5-Carboxymethyl-2-hydroxymuconate -> 5-Carboxy-2-oxohept-3-enedioate in the cytosol. 5 carboxymethyl 2 hydroxymuconate delta isomerase (EC 5.3.3.10), encoded by hpcD.
- 5-Carboxy-2-oxohept-3-enedioate + H+ -> 2-Hydroxyhepta-2-4-dienedioate + CO2 in the cytosol. 5 carboxy 2 oxohept 3 enedioate decarboxylation, encoded by hpaG.
- 4-Hydroxyphenylacetate + FADH2 + O2 -> 3-4-Dihydroxyphenylacetate + FAD + H2O in the cytosol. 4 hydroxyphenylacetate 3 monooxygenase FADH2 (EC 1.14.14.9), encoded by hpaB.
- 4-Hydroxy-2-ketopimelate -> Pyruvate + Succinic semialdehyde in the cytosol. 4h2kpi Lyase (EC 4.1.2.52), encoded by hpaI.
- FAD + H+ + NADH -> FADH2 + NAD+ in the cytosol. FAD reductase (EC 1.5.1.37, 1.5.1.36, 1.5.1.45), encoded by hpaC.

Genes: hpaC, hpaB, hpaE, hpaD, hpaG, hpcD, hpaI